Data on one enzyme class from the literature (BRENDA) (part 26 of 33)
Reaction: release of an N-terminal dipeptide, Xaa-Yaa-/-Zaa-, from a polypeptide, preferentially when Yaa is Pro, provided Zaa is neither Pro nor hydroxyproline
IC50 in Rattus norvegicus: 0.00063 mM for (2R)-4-[(4S)-2-tert-butyl-1,4-dimethyl-1,4,6,7-tetrahydro-5H-imidazo[4,5-c]pyridin-5-yl]-4-oxo-1-(2,4,5-trifluorophenyl)butan-2-amine [Chen 2007]; 0.00078 mM for (2R)-4-[(4S)-4-(4-fluorobenzyl)-1-methyl-2-(trifluoromethyl)-1,4,6,7-tetrahydro-5H-imidazo[4,5-c]pyridin-5-yl]-4-oxo-1-(2,4,5-trifluorophenyl)butan-2-amine [Chen 2007]; 0.00000021 mM for (1R,2S)-1-[3-[2-chloro-4-(methylsulfonyl)phenyl]-1,2,4-oxadiazol-5-yl]-3-cyclopentylidene-1-cyclopropyl-3-fluoropropan-2-aminium [Edmondson 2008]; 0.0000032 mM for (2S,3R)-3-[3-[2-chloro-4-(methylsulfonyl)phenyl]-1,2,4-oxadiazol-5-yl]-1-cyclopentylidene-1-fluoro-5-hydroxypentan-2-aminium [Edmondson 2008]; 0.0000075 mM for (2S,3R)-3-[3-[2-chloro-4-(methylsulfonyl)phenyl]-1,2,4-oxadiazol-5-yl]-1-cyclopentylidene-1-fluorobutan-2-aminium [Edmondson 2008]; 0.000012 mM for (1S,2R)-1-[3-[2-chloro-4-(methylsulfonyl)phenyl]-1,2,4-oxadiazol-5-yl]-3-cyclopentylidene-1-cyclopropyl-3-fluoropropan-2-aminium [Edmondson 2008]; 0.000013 mM for (1S,2S)-1-[3-[2-chloro-4-(methylsulfonyl)phenyl]-1,2,4-oxadiazol-5-yl]-1-cyclopropyl-3-[(3S)-3-fluoropyrrolidin-1-yl]-3-oxopropan-2-aminium [Edmondson 2008]; 0.000017 mM for (2S,3S)-3-[3-[2-chloro-4-(methylsulfonyl)phenyl]-1,2,4-oxadiazol-5-yl]-1-oxo-1-pyrrolidin-1-ylbutan-2-aminium [Edmondson 2008]; 0.000019 mM for (2S,3S)-4-cyclopropyl-3-[3-[2-fluoro-4-(methylsulfonyl)phenyl]-1,2,4-oxadiazol-5-yl]-1-[(3S)-3-fluoropyrrolidin-1-yl]-1-oxobutan-2-aminium [Edmondson 2008]; 0.000021 mM for (2S)-3-[3-[2-chloro-4-(methylsulfonyl)phenyl]-1,2,4-oxadiazol-5-yl]-1-cyclopentylidene-1-fluoropropan-2-aminium [Edmondson 2008]; 0.00004 mM for (2S,3S)-3-[3-[2-chloro-4-(methylsulfonyl)phenyl]-1,2,4-oxadiazol-5-yl]-1-[(3S)-3-fluoropyrrolidin-1-yl]-1-oxobutan-2-aminium [Edmondson 2008]; 0.00005 mM for (2S,3R)-3-[3-[2-chloro-4-(ethylsulfonyl)phenyl]-1,2,4-oxadiazol-5-yl]-1-cyclopentylidene-1-fluorobutan-2-aminium [Edmondson 2008]; 0.000057 mM for (2S,3R)-3-(3-[2-chloro-4-[(methylsulfonyl)amino]phenyl]-1,2,4-oxadiazol-5-yl)-1-cyclopentylidene-1-fluorobutan-2-aminium [Edmondson 2008]; 0.00007 mM for (2S,3S)-3-[3-[2-chloro-4-(methylsulfonyl)phenyl]-1,2,4-oxadiazol-5-yl]-1-[(3S)-3-fluoropyrrolidin-1-yl]-5-hydroxy-1-oxopentan-2-aminium [Edmondson 2008]; 0.00009 mM for (2S,3R)-1-cyclopentylidene-1-fluoro-3-[3-[4-(methylsulfonyl)phenyl]-1,2,4-oxadiazol-5-yl]butan-2-aminium [Edmondson 2008]; 0.000093 mM for (2R,3S)-3-[3-[2-chloro-4-(methylsulfonyl)phenyl]-1,2,4-oxadiazol-5-yl]-1-cyclopentylidene-1-fluoro-5-hydroxypentan-2-aminium [Edmondson 2008]
IC50 in Rattus norvegicus: 0.000122 mM for (2S,3S)-3-[3-[4-(methylsulfonyl)phenyl]-1,2,4-oxadiazol-5-yl]-1-oxo-1-pyrrolidin-1-ylbutan-2-aminium [Edmondson 2008]; 0.000203 mM for (2S,3S)-3-[3-(2,4-dichlorophenyl)-1,2,4-oxadiazol-5-yl]-1-oxo-1-pyrrolidin-1-ylbutan-2-aminium [Edmondson 2008]; 0.000525 mM for (2S,3R)-3-[3-[2-chloro-4-(trifluoromethyl)phenyl]-1,2,4-oxadiazol-5-yl]-1-cyclopentylidene-1-fluorobutan-2-aminium [Edmondson 2008]; 0.000645 mM for (2S,3R)-3-[3-(4-bromo-2-chlorophenyl)-1,2,4-oxadiazol-5-yl]-1-cyclopentylidene-1-fluorobutan-2-aminium [Edmondson 2008]; 0.001165 mM for (2S,3R)-1-cyclopentylidene-3-[3-(2,4-dichlorophenyl)-1,2,4-oxadiazol-5-yl]-1-fluorobutan-2-aminium [Edmondson 2008]; 0.00149 mM for (2S,3R)-1-cyclopentylidene-1-fluoro-3-(3-[4-[(trifluoromethyl)sulfonyl]phenyl]-1,2,4-oxadiazol-5-yl)butan-2-aminium [Edmondson 2008]; 0.000004 mM for 2-([2-[(3R)-3-aminopiperidin-1-yl]-6-fluoro-4-oxoquinazolin-3(4H)-yl]methyl)benzonitrile [Feng 2007]; 0.000004 mM for 2-([2-[(3R)-3-aminopiperidin-1-yl]-7-fluoro-6-methoxy-4-oxoquinazolin-3(4H)-yl]methyl)benzonitrile [Feng 2007]; 0.000005 mM for 2-([2-[(3R)-3-aminopiperidin-1-yl]-6-bromo-4-oxoquinazolin-3(4H)-yl]methyl)benzonitrile [Feng 2007]; 0.000005 mM for 2-([2-[(3R)-3-aminopiperidin-1-yl]-5-fluoro-4-oxoquinazolin-3(4H)-yl]methyl)benzonitrile [Feng 2007]; 0.000005 mM for 2-([2-[(3R)-3-aminopiperidin-1-yl]-6-chloro-4-oxoquinazolin-3(4H)-yl]methyl)benzonitrile [Feng 2007]; 0.000008 mM for 2-([2-[(3R)-3-aminopiperidin-1-yl]-6-methoxy-4-oxoquinazolin-3(4H)-yl]methyl)benzonitrile [Feng 2007]; 0.000013 mM for 2-([2-[(3R)-3-aminopiperidin-1-yl]-4-oxoquinazolin-3(4H)-yl]methyl)benzonitrile [Feng 2007]; 0.000013 mM for 2-([2-[(3R)-3-aminopiperidin-1-yl]-6,8-dichloro-4-oxoquinazolin-3(4H)-yl]methyl)benzonitrile [Feng 2007]; 0.000015 mM for 2-([2-[(3R)-3-aminopiperidin-1-yl]-7-chloro-4-oxoquinazolin-3(4H)-yl]methyl)benzonitrile [Feng 2007]; 0.000018 mM for 2-([2-[(3S)-3-aminopiperidin-1-yl]-6-fluoro-7-morpholin-4-yl-4-oxoquinazolin-3(4H)-yl]methyl)benzonitrile [Feng 2007]; 0.000019 mM for 2-([2-[(3R)-3-aminopiperidin-1-yl]-6,7-dimethoxy-4-oxoquinazolin-3(4H)-yl]methyl)benzonitrile [Feng 2007]; 0.000029 mM for 2-([2-[(3R)-3-aminopiperidin-1-yl]-8-chloro-4-oxoquinazolin-3(4H)-yl]methyl)benzonitrile [Feng 2007]; 0.00003 mM for 2-([2-[(3R)-3-aminopiperidin-1-yl]-8-methoxy-4-oxoquinazolin-3(4H)-yl]methyl)benzonitrile [Feng 2007]; 0.00000018 mM for (2R)-4-[(8R)-8-(4-fluorobenzyl)-3-(trifluoromethyl)-5,6-dihydro[1,2,4]triazolo[4,3-a]pyrazin-7(8H)-yl]-4-oxo-1-(2,4,5-trifluorophenyl)butan-2-amine (determination of the pharmacokinetic profile) [Kim 2008a]
IC50 in Rattus norvegicus: 0.00000031 mM for (2R)-4-oxo-4-[(8R)-3-(trifluoromethyl)-8-[2-(trifluoromethyl)benzyl]-5,6-dihydro[1,2,4]triazolo[4,3-a]pyrazin-7(8H)-yl]-1-(2,4,5-trifluorophenyl)butan-2-amine [Kim 2008a]; 0.00000032 mM for (R)-3-amino-1-((R)-8-((S)-(4-fluorophenyl)(hydroxy)methyl)-3-(trifluoromethyl)-5,6-dihydro-[1,2,4]triazolo[4,3-a]pyrazin-7(8H)-yl)-4-(2,4,5-trifluorophenyl)butan-1-one (determination of the pharmacokinetic profile) [Kim 2008a]; 0.0000004 mM for (2R)-4-oxo-4-[(8R)-8-(pyridin-2-ylmethyl)-3-(trifluoromethyl)-5,6-dihydro[1,2,4]triazolo[4,3-a]pyrazin-7(8H)-yl]-1-(2,4,5-trifluorophenyl)butan-2-amine (determination of the pharmacokinetic profile) [Kim 2008a]; 0.00000043 mM for (2R)-4-[(8R)-8-(4-methoxybenzyl)-3-(trifluoromethyl)-5,6-dihydro[1,2,4]triazolo[4,3-a]pyrazin-7(8H)-yl]-4-oxo-1-(2,4,5-trifluorophenyl)butan-2-amine [Kim 2008a]; 0.00000046 mM for (2R)-4-[(8R)-8-(2-fluorobenzyl)-3-(trifluoromethyl)-5,6-dihydro[1,2,4]triazolo[4,3-a]pyrazin-7(8H)-yl]-4-oxo-1-(2,4,5-trifluorophenyl)butan-2-amine (determination of the pharmacokinetic profile) [Kim 2008a]; 0.00000066 mM for (2R)-4-[(8R)-8-benzyl-3-(trifluoromethyl)-5,6-dihydro[1,2,4]triazolo[4,3-a]pyrazin-7(8H)-yl]-4-oxo-1-(2,4,5-trifluorophenyl)butan-2-amine [Kim 2008a]; 0.0000015 mM for (2R)-4-oxo-4-[(8S)-8-prop-2-en-1-yl-3-(trifluoromethyl)-5,6-dihydro[1,2,4]triazolo[4,3-a]pyrazin-7(8H)-yl]-1-(2,4,5-trifluorophenyl)butan-2-amine [Kim 2008a]; 0.0000028 mM for 2-[(8R)-7-[(3R)-3-amino-4-(2,4,5-trifluorophenyl)butanoyl]-3-(trifluoromethyl)-5,6,7,8-tetrahydro[1,2,4]triazolo[4,3-a]pyrazin-8-yl]-N,N-dimethylacetamide (determination of the pharmacokinetic profile) [Kim 2008a]; 0.0000043 mM for (2R)-4-[(8R)-8-methyl-3-(trifluoromethyl)-5,6-dihydro[1,2,4]triazolo[4,3-a]pyrazin-7(8H)-yl]-4-oxo-1-(2,4,5-trifluorophenyl)butan-2-amine (determination of the pharmacokinetic profile) [Kim 2008a]; 0.000005 mM for (2R)-4-[(8R)-8-ethyl-3-(trifluoromethyl)-5,6-dihydro[1,2,4]triazolo[4,3-a]pyrazin-7(8H)-yl]-4-oxo-1-(2,4,5-trifluorophenyl)butan-2-amine [Kim 2008a]; 0.0000057 mM for (2R)-4-oxo-4-[(8R)-8-(2,2,2-trifluoroethyl)-3-(trifluoromethyl)-5,6-dihydro[1,2,4]triazolo[4,3-a]pyrazin-7(8H)-yl]-1-(2,4,5-trifluorophenyl)butan-2-amine [Kim 2008a]; 0.0000063 mM for (2R)-4-[(8R)-8-[3,5-bis(trifluoromethyl)benzyl]-3-(trifluoromethyl)-5,6-dihydro[1,2,4]triazolo[4,3-a]pyrazin-7(8H)-yl]-4-oxo-1-(2,4,5-trifluorophenyl)butan-2-amine (determination of the pharmacokinetic profile) [Kim 2008a]; 0.000014 mM for (2R)-4-[(5R)-5-methyl-3-(trifluoromethyl)-5,6-dihydro[1,2,4]triazolo[4,3-a]pyrazin-7(8H)-yl]-4-oxo-1-(2,4,5-trifluorophenyl)butan-2-amine (determination of the pharmacokinetic profile) [Kim 2008a]
IC50 in Rattus norvegicus: 0.000018 mM for (2R)-4-oxo-4-[3-(trifluoromethyl)-5,6-dihydro[1,2,4]triazolo[4,3-a]pyrazin-7(8H)-yl]-1-(2,4,5-trifluorophenyl)butan-2-amine (determination of the pharmacokinetic profile) [Kim 2008a]; 0.000023 mM for (2R)-4-[(5S)-5-methyl-3-(trifluoromethyl)-5,6-dihydro[1,2,4]triazolo[4,3-a]pyrazin-7(8H)-yl]-4-oxo-1-(2,4,5-trifluorophenyl)butan-2-amine [Kim 2008a]; 0.000032 mM for (2R)-4-oxo-4-[(8R)-8-prop-2-en-1-yl-3-(trifluoromethyl)-5,6-dihydro[1,2,4]triazolo[4,3-a]pyrazin-7(8H)-yl]-1-(2,4,5-trifluorophenyl)butan-2-amine [Kim 2008a]; 0.000042 mM for (2R)-4-[(6R)-6-methyl-3-(trifluoromethyl)-5,6-dihydro[1,2,4]triazolo[4,3-a]pyrazin-7(8H)-yl]-4-oxo-1-(2,4,5-trifluorophenyl)butan-2-amine [Kim 2008a]; 0.000088 mM for (2R)-4-[(8S)-8-methyl-3-(trifluoromethyl)-5,6-dihydro[1,2,4]triazolo[4,3-a]pyrazin-7(8H)-yl]-4-oxo-1-(2,4,5-trifluorophenyl)butan-2-amine [Kim 2008a]; 0.000091 mM for (2R)-4-[(6S)-6-methyl-3-(trifluoromethyl)-5,6-dihydro[1,2,4]triazolo[4,3-a]pyrazin-7(8H)-yl]-4-oxo-1-(2,4,5-trifluorophenyl)butan-2-amine [Kim 2008a]; 0.000092 mM for (2R)-4-[5,5-dimethyl-3-(trifluoromethyl)-5,6-dihydro[1,2,4]triazolo[4,3-a]pyrazin-7(8H)-yl]-4-oxo-1-(2,4,5-trifluorophenyl)butan-2-amine [Kim 2008a]; 0.000113 mM for (2R)-4-[(8S)-8-ethyl-3-(trifluoromethyl)-5,6-dihydro[1,2,4]triazolo[4,3-a]pyrazin-7(8H)-yl]-4-oxo-1-(2,4,5-trifluorophenyl)butan-2-amine [Kim 2008a]; 0.000116 mM for (2R)-4-[(8S)-8-(4-fluorobenzyl)-3-(trifluoromethyl)-5,6-dihydro[1,2,4]triazolo[4,3-a]pyrazin-7(8H)-yl]-4-oxo-1-(2,4,5-trifluorophenyl)butan-2-amine [Kim 2008a]; 0.000123 mM for (2R)-4-oxo-4-[(8S)-8-(2,2,2-trifluoroethyl)-3-(trifluoromethyl)-5,6-dihydro[1,2,4]triazolo[4,3-a]pyrazin-7(8H)-yl]-1-(2,4,5-trifluorophenyl)butan-2-amine [Kim 2008a]; 0.000131 mM for (2R)-4-[(8S)-8-(2-fluorobenzyl)-3-(trifluoromethyl)-5,6-dihydro[1,2,4]triazolo[4,3-a]pyrazin-7(8H)-yl]-4-oxo-1-(2,4,5-trifluorophenyl)butan-2-amine [Kim 2008a]; 0.000132 mM for (2R)-4-oxo-4-[(8S)-8-(pyridin-2-ylmethyl)-3-(trifluoromethyl)-5,6-dihydro[1,2,4]triazolo[4,3-a]pyrazin-7(8H)-yl]-1-(2,4,5-trifluorophenyl)butan-2-amine [Kim 2008a]; 0.00014 mM for (2R)-4-[(8S)-8-benzyl-3-(trifluoromethyl)-5,6-dihydro[1,2,4]triazolo[4,3-a]pyrazin-7(8H)-yl]-4-oxo-1-(2,4,5-trifluorophenyl)butan-2-amine [Kim 2008a]; 0.000175 mM for (2R)-4-[8,8-dimethyl-3-(trifluoromethyl)-5,6-dihydro[1,2,4]triazolo[4,3-a]pyrazin-7(8H)-yl]-4-oxo-1-(2,4,5-trifluorophenyl)butan-2-amine [Kim 2008a]; 0.00032 mM for (2R)-4-[(8S)-8-(4-methoxybenzyl)-3-(trifluoromethyl)-5,6-dihydro[1,2,4]triazolo[4,3-a]pyrazin-7(8H)-yl]-4-oxo-1-(2,4,5-trifluorophenyl)butan-2-amine [Kim 2008a]
IC50 in Rattus norvegicus: 0.000377 mM for 2-[(8S)-7-[(3R)-3-amino-4-(2,4,5-trifluorophenyl)butanoyl]-3-(trifluoromethyl)-5,6,7,8-tetrahydro[1,2,4]triazolo[4,3-a]pyrazin-8-yl]-N,N-dimethylacetamide [Kim 2008a]; 0.00043 mM for (R)-3-amino-1-((S)-8-((S)-(4-fluorophenyl)(hydroxy)methyl)-3-(trifluoromethyl)-5,6-dihydro-[1,2,4]triazolo[4,3-a]pyrazin-7(8H)-yl)-4-(2,4,5-trifluorophenyl)butan-1-one [Kim 2008a]; 0.000438 mM for (2R)-4-oxo-4-[(8S)-3-(trifluoromethyl)-8-[2-(trifluoromethyl)benzyl]-5,6-dihydro[1,2,4]triazolo[4,3-a]pyrazin-7(8H)-yl]-1-(2,4,5-trifluorophenyl)butan-2-amine [Kim 2008a]; 0.000587 mM for (2R)-4-[(8S)-8-[3,5-bis(trifluoromethyl)benzyl]-3-(trifluoromethyl)-5,6-dihydro[1,2,4]triazolo[4,3-a]pyrazin-7(8H)-yl]-4-oxo-1-(2,4,5-trifluorophenyl)butan-2-amine [Kim 2008a]; 0.00000167 mM for vildagliptin (in 25 mM HEPES, 140 mM NaCl, 80 mM MgCl2, 0.5% BSA, pH 7, at 25°C) [Matsuyama-Yokono 2008]; 0.00000171 mM for saxagliptin (in 25 mM HEPES, 140 mM NaCl, 80 mM MgCl2, 0.5% BSA, pH 7, at 25°C) [Matsuyama-Yokono 2008]; 0.00000236 mM for ASP-8497 (in 25 mM HEPES, 140 mM NaCl, 80 mM MgCl2, 0.5% BSA, pH 7, at 25°C) [Matsuyama-Yokono 2008]; 0.0000115 mM for sitagliptin (in 25 mM HEPES, 140 mM NaCl, 80 mM MgCl2, 0.5% BSA, pH 7, at 25°C) [Matsuyama-Yokono 2008]; 0.000002 mM for (2S)-1-[5-(1,3-dihydro-2H-isoindol-2-yl)-5-oxo-L-norvalyl]pyrrolidine-2-carbonitrile [Tsai 2009a]; 0.000005 mM for (2S)-1-[5-(3,4-dihydroisoquinolin-2(1H)-yl)-5-oxo-L-norvalyl]pyrrolidine-2-carbonitrile [Tsai 2009a]; 0.000005 mM for (2S)-1-[5-oxo-5-[3-(trifluoromethyl)-5,6-dihydro[1,2,4]triazolo[4,3-a]pyrazin-7(8H)-yl]-L-norvalyl]pyrrolidine-2-carbonitrile [Tsai 2009a]; 0.000006 mM for (2S)-1-[5-(4,7-dihydrothieno[2,3-c]pyridin-6(5H)-yl)-5-oxo-L-norvalyl]pyrrolidine-2-carbonitrile [Tsai 2009a]; 0.000006 mM for (2S)-1-[5-oxo-5-[2-(trifluoromethyl)-5,6-dihydroimidazo[1,2-a]pyrazin-7(8H)-yl]-L-norvalyl]pyrrolidine-2-carbonitrile [Tsai 2009a]; 0.000007 mM for (2S)-1-(5-oxo-5-pyrrolidin-1-yl-L-norvalyl)pyrrolidine-2-carbonitrile [Tsai 2009a]; 0.000007 mM for (2S)-1-[5-(5,6-dihydro[1,2,4]triazolo[4,3-a]pyrazin-7(8H)-yl)-5-oxo-L-norvalyl]pyrrolidine-2-carbonitrile [Tsai 2009a]; 0.000007 mM for (2S)-1-[5-[(2S)-2-(methoxymethyl)pyrrolidin-1-yl]-5-oxo-L-norvalyl]pyrrolidine-2-carbonitrile [Tsai 2009a]; 0.000008 mM for (2S)-1-[5-oxo-5-[3-(trifluoromethyl)-5,6-dihydro[1,2,4]triazolo[4,3-a]pyrazin-7(8H)-yl]-L-alloisoleucyl]pyrrolidine-2-carbonitrile [Tsai 2009a]; 0.000008 mM for (2S)-1-[5-oxo-5-[4-(trifluoroacetyl)piperazin-1-yl]-L-norvalyl]pyrrolidine-2-carbonitrile [Tsai 2009a]
IC50 in Rattus norvegicus: 0.000009 mM for (2S)-1-[5-oxo-5-[2-(trifluoromethyl)-5,6-dihydro[1,2,4]triazolo[1,5-a]pyrazin-7(8H)-yl]-L-norvalyl]pyrrolidine-2-carbonitrile [Tsai 2009a]; 0.00001 mM for (2S)-1-[(2S)-2-amino-6-(1,3-dihydro-2H-isoindol-2-yl)-6-oxohexanoyl]pyrrolidine-2-carbonitrile [Tsai 2009a]; 0.00001 mM for (2S)-1-[5-oxo-5-(1,3-thiazolidin-3-yl)-L-norvalyl]pyrrolidine-2-carbonitrile [Tsai 2009a]; 0.000011 mM for (4S)-4-amino-5-[(2S)-2-cyanopyrrolidin-1-yl]-N-cyclopentyl-5-oxopentanamide [Tsai 2009a]; 0.000012 mM for (2S)-1-[3-methyl-5-oxo-5-[3-(trifluoromethyl)-5,6-dihydro[1,2,4]triazolo[4,3-a]pyrazin-7(8H)-yl]-L-alloisoleucyl]pyrrolidine-2-carbonitrile [Tsai 2009a]; 0.000012 mM for (2S)-1-[5-(1,3-dihydro-2H-isoindol-2-yl)-3-methyl-5-oxo-L-alloisoleucyl]pyrrolidine-2-carbonitrile [Tsai 2009a]; 0.000013 mM for (2S)-1-[3-methyl-5-[(2R)-2-methylpyrrolidin-1-yl]-5-oxo-L-alloisoleucyl]pyrrolidine-2-carbonitrile [Tsai 2009a]; 0.000014 mM for (2S)-1-[5-[(2R)-2-(methoxyamino)pyrrolidin-1-yl]-3-methyl-5-oxo-L-alloisoleucyl]pyrrolidine-2-carbonitrile [Tsai 2009a]; 0.000015 mM for (2S)-1-(5-oxo-5-piperidin-1-yl-L-norvalyl)pyrrolidine-2-carbonitrile [Tsai 2009a]; 0.000016 mM for (2S)-1-[5-(3,4-dihydroisoquinolin-2(1H)-yl)-3-methyl-5-oxo-L-alloisoleucyl]pyrrolidine-2-carbonitrile [Tsai 2009a]; 0.000017 mM for (2S)-1-(5-morpholin-4-yl-5-oxo-L-norvalyl)pyrrolidine-2-carbonitrile [Tsai 2009a]; 0.000019 mM for (2S)-1-[5-oxo-5-(4-pyridin-4-ylpiperazin-1-yl)-L-norvalyl]pyrrolidine-2-carbonitrile [Tsai 2009a]; 0.000022 mM for (2S)-1-[5-[(2R)-2-(methoxymethyl)pyrrolidin-1-yl]-5-oxo-L-norvalyl]pyrrolidine-2-carbonitrile [Tsai 2009a]; 0.000025 mM for (2S)-1-[5-(4,7-dihydrothieno[2,3-c]pyridin-6(5H)-yl)-3-methyl-5-oxo-L-alloisoleucyl]pyrrolidine-2-carbonitrile [Tsai 2009a]; 0.000031 mM for (2S)-1-[(2S,3R)-2-amino-3-ethyl-5-oxo-5-[3-(trifluoromethyl)-5,6-dihydro[1,2,4]triazolo[4,3-a]pyrazin-7(8H)-yl]pentanoyl]pyrrolidine-2-carbonitrile [Tsai 2009a]; 0.000031 mM for (2S)-1-[3-methyl-5-oxo-5-[2-(trifluoromethyl)-5,6-dihydro[1,2,4]triazolo[1,5-a]pyrazin-7(8H)-yl]-L-alloisoleucyl]pyrrolidine-2-carbonitrile [Tsai 2009a]; 0.000031 mM for ethyl 4-[(4S)-4-amino-5-[(2S)-2-cyanopyrrolidin-1-yl]-5-oxopentanoyl]piperazine-1-carboxylate [Tsai 2009a]; 0.000035 mM for (2S)-1-[5-[6,7-dimethoxy-1-(1-methylethyl)-3,4-dihydroisoquinolin-2(1H)-yl]-5-oxo-L-norvalyl]pyrrolidine-2-carbonitrile [Tsai 2009a]; 0.000037 mM for (4S)-4-amino-5-[(2S)-2-cyanopyrrolidin-1-yl]-5-oxo-N-phenylpentanamide [Tsai 2009a]
IC50 in Rattus norvegicus: 0.00004 mM for (2S)-1-[5-[2-(4-fluorophenyl)-4,5,6,7-tetrahydro-1,3-benzothiazol-6-yl]-5-oxo-L-norvalyl]pyrrolidine-2-carbonitrile [Tsai 2009a]; 0.000298 mM for (2S)-1-[(2S)-2-amino-4-(1,3-dihydro-2H-isoindol-2-yl)-4-oxobutanoyl]pyrrolidine-2-carbonitrile [Tsai 2009a]; 0.0016 mM for (2S)-5-(1,3-dihydro-2H-isoindol-2-yl)-1,5-dioxo-1-(1,3-thiazolidin-3-yl)pentan-2-amine [Tsai 2009a]; 0.000015 mM for 3-([2-[(2S,4S)-2-cyano-4-fluoropyrrolidin-1-yl]-2-oxoethyl]amino)-3-methyl-N-[(1S,2R)-2-(3-chlorophenyl)cyclopropyl]butanamide (in 25 mM tris(hydroxymethyl)-aminomethane HCl (pH 7.4), 140 mM NaCl, 10 mM KCl, and 0.1% bovine serum albumin) [Tsai 2009b]; 0.000016 mM for 3-([2-[(2S,4S)-2-cyano-4-fluoropyrrolidin-1-yl]-2-oxoethyl]-amino)-3-methyl-N-[trans-2-(4-methyl-1,3-thiazol-5-yl)cyclopropyl]butanamide (in 25 mM tris(hydroxymethyl)-aminomethane HCl (pH 7.4), 140 mM NaCl, 10 mM KCl, and 0.1% bovine serum albumin) [Tsai 2009b]; 0.000017 mM for 3-([2-[(2S,4S)-2-cyano-4-fluoropyrrolidin-1-yl]-2-oxoethyl]amino)-3-methyl-N-[(1S,2R)-2-(3-ethoxyphenyl)cyclopropyl]butanamide (in 25 mM tris(hydroxymethyl)-aminomethane HCl (pH 7.4), 140 mM NaCl, 10 mM KCl, and 0.1% bovine serum albumin) [Tsai 2009b]; 0.000019 mM for 3-([2-[(2S,4S)-2-cyano-4-fluoropyrrolidin-1-yl]-2-oxoethyl]amino)-3-methyl-N-[(1S,2R)-2-phenylcyclopropyl]butanamide (in 25 mM tris(hydroxymethyl)-aminomethane HCl (pH 7.4), 140 mM NaCl, 10 mM KCl, and 0.1% bovine serum albumin) [Tsai 2009b]; 0.00002 mM for 3-([2-[(2S,4S)-2-cyano-4-fluoropyrrolidin-1-yl]-2-oxoethyl]amino)-3-methyl-N-[(1S,2R)-2-(3-trifluoromethoxyphenyl)cyclopropyl]butanamide (in 25 mM tris(hydroxymethyl)-aminomethane HCl (pH 7.4), 140 mM NaCl, 10 mM KCl, and 0.1% bovine serum albumin) [Tsai 2009b]; 0.000021 mM for 3-([2-[(2S,4S)-2-cyano-4-fluoropyrrolidin-1-yl]-2-oxoethyl]amino)-3-methyl-N-[(1S,2R)-2-(3-fluorophenyl)cyclopropyl]butanamide (in 25 mM tris(hydroxymethyl)-aminomethane HCl (pH 7.4), 140 mM NaCl, 10 mM KCl, and 0.1% bovine serum albumin) [Tsai 2009b]; 0.000022 mM for 3-([2-[(2S,4S)-2-cyano-4-fluoropyrrolidin-1-yl]-2-oxoethyl]amino)-3-methyl-N-[(1S,2R)-2-(4-methoxyphenyl)cyclopropyl]butanamide (in 25 mM tris(hydroxymethyl)-aminomethane HCl (pH 7.4), 140 mM NaCl, 10 mM KCl, and 0.1% bovine serum albumin) [Tsai 2009b]; 0.000024 mM for 3-([2-[(2S,4S)-2-cyano-4-fluoropyrrolidin-1-yl]-2-oxoethyl]amino)-3-methyl-N-[trans-2-(pyridin-3-yl)cyclopropyl]butanamide (in 25 mM tris(hydroxymethyl)-aminomethane HCl (pH 7.4), 140 mM NaCl, 10 mM KCl, and 0.1% bovine serum albumin) [Tsai 2009b]
IC50 in Rattus norvegicus: 0.000026 mM for 3-([2-[(2S,4S)-2-cyano-4-fluoropyrrolidin-1-yl]-2-oxoethyl]amino)-3-methyl-N-[(1S,2R)-2-(3-methoxyphenyl)cyclopropyl]butanamide (in 25 mM tris(hydroxymethyl)-aminomethane HCl (pH 7.4), 140 mM NaCl, 10 mM KCl, and 0.1% bovine serum albumin) [Tsai 2009b]; 0.000026 mM for 3-([2-[(2S)-2-cyano-4,4-difluoropyrrolidin-1-yl]-2-oxoethyl]amino)-3-methyl-N-[(1S,2R)-2-(3-chlorophenyl)cyclopropyl]butanamide (in 25 mM tris(hydroxymethyl)-aminomethane HCl (pH 7.4), 140 mM NaCl, 10 mM KCl, and 0.1% bovine serum albumin) [Tsai 2009b]; 0.000027 mM for 3-([2-[(2S,4S)-2-cyano-4-fluoropyrrolidin-1-yl]-2-oxoethyl]amino)-3-methyl-N-[(1R,2S)-2-(3-chlorophenyl)cyclopropyl]butanamide (in 25 mM tris(hydroxymethyl)-aminomethane HCl (pH 7.4), 140 mM NaCl, 10 mM KCl, and 0.1% bovine serum albumin) [Tsai 2009b]; 0.00003 mM for sitagliptin (in 25 mM tris(hydroxymethyl)-aminomethane HCl (pH 7.4), 140 mM NaCl, 10 mM KCl, and 0.1% bovine serum albumin) [Tsai 2009b]; 0.000042 mM for 3-([2-[(2S)-2-cyanopyrrolidin-1-yl]-2-oxoethyl]amino)-3-methyl-N-[trans-2-(3-chlorophenyl)cyclopropyl]butanamide (in 25 mM tris(hydroxymethyl)-aminomethane HCl (pH 7.4), 140 mM NaCl, 10 mM KCl, and 0.1% bovine serum albumin) [Tsai 2009b]; 0.000047 mM for 3-([2-[(2S)-2-cyanopyrrolidin-1-yl]-2-oxoethyl]amino)-3-methyl-N-[(1S,2R)-2-(3-chlorophenyl)cyclopropyl]butanamide (in 25 mM tris(hydroxymethyl)-aminomethane HCl (pH 7.4), 140 mM NaCl, 10 mM KCl, and 0.1% bovine serum albumin) [Tsai 2009b]; 0.000051 mM for vildagliptin (in 25 mM tris(hydroxymethyl)-aminomethane HCl (pH 7.4), 140 mM NaCl, 10 mM KCl, and 0.1% bovine serum albumin) [Tsai 2009b]; 0.000054 mM for 3-([2-[(2S)-2-cyanopyrrolidin-1-yl]-2-oxoethyl]amino)-3-methyl-N-[trans-2-(4-fluorophenyl)cyclopropyl]butanamide (in 25 mM tris(hydroxymethyl)-aminomethane HCl (pH 7.4), 140 mM NaCl, 10 mM KCl, and 0.1% bovine serum albumin) [Tsai 2009b]; 0.000056 mM for 3-([2-[(2S)-2-cyanopyrrolidin-1-yl]-2-oxoethyl]amino)-3-methyl-N-[(1R,2S)-2-(3-chlorophenyl)cyclopropyl]butanamide (in 25 mM tris(hydroxymethyl)-aminomethane HCl (pH 7.4), 140 mM NaCl, 10 mM KCl, and 0.1% bovine serum albumin) [Tsai 2009b]; 0.00006 mM for 3-([2-[(2S)-2-cyanopyrrolidin-1-yl]-2-oxoethyl]amino)-3-methyl-N-[2-[3-(trifluoromethyl)phenyl]cyclopropyl]butanamide (in 25 mM tris(hydroxymethyl)-aminomethane HCl (pH 7.4), 140 mM NaCl, 10 mM KCl, and 0.1% bovine serum albumin) [Tsai 2009b]; 0.000063 mM for 3-([2-[(2S)-2-cyanopyrrolidin-1-yl]-2-oxoethyl]amino)-3-methyl-N-[trans-2-(3,4-di-fluorophenyl)cyclopropyl]butanamide (in 25 mM tris(hydroxymethyl)-aminomethane HCl (pH 7.4), 140 mM NaCl, 10 mM KCl, and 0.1% bovine serum albumin) [Tsai 2009b]
IC50 in Rattus norvegicus: 0.000064 mM for 3-([2-[(2S)-2-cyanopyrrolidin-1-yl]-2-oxoethyl]amino)-3-methyl-N-[trans-2-(3-fluorophenyl)cyclopropyl]butanamide (in 25 mM tris(hydroxymethyl)-aminomethane HCl (pH 7.4), 140 mM NaCl, 10 mM KCl, and 0.1% bovine serum albumin) [Tsai 2009b]; 0.000068 mM for 3-([2-[(2S)-2-cyanopyrrolidin-1-yl]-2-oxoethyl]amino)-3-methyl-N-[trans-2-(3,4-di-chlorophenyl)cyclopropyl]butanamide (in 25 mM tris(hydroxymethyl)-aminomethane HCl (pH 7.4), 140 mM NaCl, 10 mM KCl, and 0.1% bovine serum albumin) [Tsai 2009b]; 0.000073 mM for 3-([2-[(2S)-2-cyanopyrrolidin-1-yl]-2-oxoethyl]amino)-3-methyl-N-[trans-2-(3-trifluoromethoxyphenyl)cyclopropyl]butanamide (in 25 mM tris(hydroxymethyl)-aminomethane HCl (pH 7.4), 140 mM NaCl, 10 mM KCl, and 0.1% bovine serum albumin) [Tsai 2009b]; 0.000075 mM for 3-([2-[(2S)-2-cyanopyrrolidin-1-yl]-2-oxoethyl]amino)-3-methyl-N-[trans-2-(3,5-di-fluorophenyl)cyclopropyl]butanamide (in 25 mM tris(hydroxymethyl)-aminomethane HCl (pH 7.4), 140 mM NaCl, 10 mM KCl, and 0.1% bovine serum albumin) [Tsai 2009b]; 0.000084 mM for 3-([2-[(2S)-2-cyanopyrrolidin-1-yl]-2-oxoethyl]amino)-3-methyl-N-[trans-2-(2,4-di-fluorophenyl)cyclopropyl]butanamide (in 25 mM tris(hydroxymethyl)-aminomethane HCl (pH 7.4), 140 mM NaCl, 10 mM KCl, and 0.1% bovine serum albumin) [Tsai 2009b]; 0.000085 mM for 3-([2-[(2S)-2-cyanopyrrolidin-1-yl]-2-oxoethyl]amino)-3-methyl-N-[trans-2-phenylcyclopropyl]butanamide (in 25 mM tris(hydroxymethyl)-aminomethane HCl (pH 7.4), 140 mM NaCl, 10 mM KCl, and 0.1% bovine serum albumin) [Tsai 2009b]; 0.000085 mM for 3-([2-[(2S)-2-cyanopyrrolidin-1-yl]-2-oxoethyl]amino)-3-methyl-N-[2-[4-(trifluoromethyl)phenyl]cyclopropyl]butanamide (in 25 mM tris(hydroxymethyl)-aminomethane HCl (pH 7.4), 140 mM NaCl, 10 mM KCl, and 0.1% bovine serum albumin) [Tsai 2009b]; 0.000086 mM for 3-([2-[(2S)-2-cyanopyrrolidin-1-yl]-2-oxoethyl]amino)-3-methyl-N-[trans-2-(4-chlorophenyl)cyclopropyl]butanamide (in 25 mM tris(hydroxymethyl)-aminomethane HCl (pH 7.4), 140 mM NaCl, 10 mM KCl, and 0.1% bovine serum albumin) [Tsai 2009b]; 0.000101 mM for 3-([2-[(2S)-2-cyanopyrrolidin-1-yl]-2-oxoethyl]amino)-3-methyl-N-[trans-2-(3,4-di-methoxyphenyl)cyclopropyl]butanamide (in 25 mM tris(hydroxymethyl)-aminomethane HCl (pH 7.4), 140 mM NaCl, 10 mM KCl, and 0.1% bovine serum albumin) [Tsai 2009b]; 0.00000038 mM for N-([(2S)-1-[(3R)-3-amino-4-(3-chlorophenyl)butanoyl]pyrrolidin-2-yl]methyl)-3-(methylsulfonyl)benzamide [Nordhoff 2009a]; 0.000008 mM for N-([(2S)-1-[(3R)-3-amino-4-(2,4,5-trifluorophenyl)butanoyl]pyrrolidin-2-yl]methyl)cyclohexanesulfonamide [Nordhoff 2009a]
IC50 in Rattus norvegicus: 0.000008 mM for N-([(2S)-1-[(3R)-3-amino-4-(5-chlorocyclohexa-2,4-dien-1-yl)butanoyl]pyrrolidin-2-yl]methyl)benzenesulfonamide [Nordhoff 2009a]; 0.000009 mM for N-([(2S)-1-[(3R)-3-amino-4-(3,4,6-trifluorocyclohexa-2,4-dien-1-yl)butanoyl]pyrrolidin-2-yl]methyl)cyclohexanecarboxamide [Nordhoff 2009a]; 0.000012 mM for N-([(2S)-1-[(3R)-3-amino-4-(3-chlorophenyl)butanoyl]pyrrolidin-2-yl]methyl)cyclohexanecarboxamide [Nordhoff 2009a]; 0.000014 mM for N-([(2S)-1-[(3R)-3-amino-4-(3-chlorophenyl)butanoyl]pyrrolidin-2-yl]methyl)-2-(methylsulfonyl)benzamide [Nordhoff 2009a]; 0.00002 mM for N-([(2S)-1-[(3R)-3-amino-4-(6-fluorocyclohexa-2,4-dien-1-yl)butanoyl]pyrrolidin-2-yl]methyl)-4-chlorobenzenesulfonamide [Nordhoff 2009a]; 0.000024 mM for N-([(2S)-1-[(3R)-3-amino-4-(6-fluorocyclohexa-2,4-dien-1-yl)butanoyl]pyrrolidin-2-yl]methyl)-2,5-dichlorobenzenesulfonamide [Nordhoff 2009a]; 0.000027 mM for N-([(2S)-1-[(3R)-3-amino-4-(3-chlorophenyl)butanoyl]pyrrolidin-2-yl]methyl)benzamide [Nordhoff 2009a]; 0.000027 mM for N-([(2S)-1-[(3R)-3-amino-4-(2-fluorophenyl)butanoyl]pyrrolidin-2-yl]methyl)-2-(methylsulfonyl)benzamide [Nordhoff 2009a]; 0.000027 mM for N-([(2S)-1-[(3R)-3-amino-4-(6-fluorocyclohexa-2,4-dien-1-yl)butanoyl]pyrrolidin-2-yl]methyl)-4-fluorobenzenesulfonamide [Nordhoff 2009a]; 0.00003 mM for N-([(2S)-1-[(3R)-3-amino-4-(3-chlorophenyl)butanoyl]pyrrolidin-2-yl]methyl)cyclohexanesulfonamide [Nordhoff 2009a]; 0.000034 mM for N-([(2S)-1-[(3R)-3-amino-4-(6-fluorocyclohexa-2,4-dien-1-yl)butanoyl]pyrrolidin-2-yl]methyl)benzenesulfonamide [Nordhoff 2009a]; 0.000047 mM for N-([(2S)-1-[(3R)-3-amino-4-(2-fluorophenyl)butanoyl]pyrrolidin-2-yl]methyl)pyridine-2-carboxamide [Nordhoff 2009a]; 0.000049 mM for N-([(2S)-1-[(3R)-3-amino-4-(2-fluorophenyl)butanoyl]pyrrolidin-2-yl]methyl)-2-fluorobenzamide [Nordhoff 2009a]; 0.000053 mM for N-([(2S)-1-[(3R)-3-amino-4-(6-fluorocyclohexa-2,4-dien-1-yl)butanoyl]pyrrolidin-2-yl]methyl)-2-fluorobenzenesulfonamide [Nordhoff 2009a]; 0.000066 mM for N-([(2S)-1-[(3R)-3-amino-4-(2-fluorophenyl)butanoyl]pyrrolidin-2-yl]methyl)pyridine-4-carboxamide [Nordhoff 2009a]; 0.000077 mM for N-([(2S)-1-[(3R)-3-amino-4-(2-fluorophenyl)butanoyl]pyrrolidin-2-yl]methyl)-4-(methylsulfonyl)benzamide [Nordhoff 2009a]; 0.000087 mM for N-([(2S)-1-[(3R)-3-amino-4-(2-fluorophenyl)butanoyl]pyrrolidin-2-yl]methyl)pyridine-3-carboxamide [Nordhoff 2009a]; 0.00009 mM for N-([(2S)-1-[(3R)-3-amino-4-(2-fluorophenyl)butanoyl]pyrrolidin-2-yl]methyl)benzamide [Nordhoff 2009a]
IC50 in Rattus norvegicus: 0.000092 mM for N-([(2S)-1-[(3R)-3-amino-4-(2-fluorophenyl)butanoyl]pyrrolidin-2-yl]methyl)-3-fluorobenzamide [Nordhoff 2009a]; 0.000092 mM for N-([(2S)-1-[(3R)-3-amino-4-(2-fluorophenyl)butanoyl]pyrrolidin-2-yl]methyl)-4-fluorobenzamide [Nordhoff 2009a]; 0.000094 mM for N-([(2S)-1-[(3R)-3-amino-4-(6-fluorocyclohexa-2,4-dien-1-yl)butanoyl]pyrrolidin-2-yl]methyl)-3-fluorobenzenesulfonamide [Nordhoff 2009a]; 0.000088 mM for N-(5-chloropyridin-3-yl)-2-[4-(1-[2-[(4R)-4-cyano-1,3-thiazolidin-3-yl]-2-oxoethyl]hydrazinyl)piperidin-1-yl]acetamide [Gupta 2009b]; 0.00009 mM for 2-[4-(1-[2-[(4R)-4-cyano-1,3-thiazolidin-3-yl]-2-oxoethyl]hydrazinyl)piperidin-1-yl]-N-(4-sulfamoylphenyl)acetamide [Gupta 2009b]; 0.000098 mM for 2-[4-(1-[2-[(4R)-4-cyano-1,3-thiazolidin-3-yl]-2-oxoethyl]hydrazinyl)piperidin-1-yl]-N-(4-sulfamoylphenyl)acetamide [Gupta 2009b]; 0.00011 mM for N-(5-cyanopyridin-2-yl)-2-[4-(1-[2-[(4R)-4-cyano-1,3-thiazolidin-3-yl]-2-oxoethyl]hydrazinyl)piperidin-1-yl]acetamide [Gupta 2009b]; 0.000119 mM for N-(2-chloropyridin-3-yl)-2-[4-(1-[2-[(4R)-4-cyano-1,3-thiazolidin-3-yl]-2-oxoethyl]hydrazinyl)piperidin-1-yl]acetamide [Gupta 2009b]; 0.00012 mM for N-(5-chloropyridin-3-yl)-2-[4-(1-[2-[(4R)-4-cyano-1,3-thiazolidin-3-yl]-2-oxoethyl]hydrazinyl)piperidin-1-yl]acetamide [Gupta 2009b]; 0.000124 mM for N-(2-chloropyridin-3-yl)-2-[4-(1-[2-[(4R)-4-cyano-1,3-thiazolidin-3-yl]-2-oxoethyl]hydrazinyl)piperidin-1-yl]acetamide [Gupta 2009b]; 0.00013 mM for N-(5-cyanopyridin-2-yl)-2-[4-(1-[2-[(4R)-4-cyano-1,3-thiazolidin-3-yl]-2-oxoethyl]hydrazinyl)piperidin-1-yl]acetamide [Gupta 2009b]; 0.000134 mM for N-(1,3-benzothiazol-2-yl)-2-[4-(1-[2-[(4R)-4-cyano-1,3-thiazolidin-3-yl]-2-oxoethyl]hydrazinyl)piperidin-1-yl]acetamide [Gupta 2009b]; 0.000143 mM for 2-[4-(1-[2-[(4R)-4-cyano-1,3-thiazolidin-3-yl]-2-oxoethyl]hydrazinyl)piperidin-1-yl]-N-(pyrimidin-2-yl)acetamide [Gupta 2009b]; 0.000185 mM for 2-[4-(1-[2-[(4R)-4-cyano-1,3-thiazolidin-3-yl]-2-oxoethyl]hydrazinyl)piperidin-1-yl]-N-(4,5-dimethyl-1,3-thiazol-2-yl)acetamide [Gupta 2009b]; 0.0002 mM for N-(4-cyanophenyl)-2-[4-(1-[2-[(4R)-4-cyano-1,3-thiazolidin-3-yl]-2-oxoethyl]hydrazinyl)piperidin-1-yl]acetamide [Gupta 2009b]; 0.000217 mM for 2-[4-(1-[2-[(4R)-4-cyano-1,3-thiazolidin-3-yl]-2-oxoethyl]hydrazinyl)piperidin-1-yl]-N-cyclopropylacetamide [Gupta 2009b]; 0.000226 mM for N-(5-bromo-1,3-thiazol-2-yl)-2-[4-(1-[2-[(4R)-4-cyano-1,3-thiazolidin-3-yl]-2-oxoethyl]hydrazinyl)piperidin-1-yl]acetamide [Gupta 2009b]
IC50 in Rattus norvegicus: 0.000236 mM for 2-[4-(1-[2-[(4R)-4-cyano-1,3-thiazolidin-3-yl]-2-oxoethyl]hydrazinyl)piperidin-1-yl]-N-cyclopropylacetamide [Gupta 2009b]; 0.000258 mM for N-(4-chlorophenyl)-2-[4-(1-[2-[(4R)-4-cyano-1,3-thiazolidin-3-yl]-2-oxoethyl]hydrazinyl)piperidin-1-yl]acetamide [Gupta 2009b]; 0.000308 mM for 2-[4-(1-[2-[(4R)-4-cyano-1,3-thiazolidin-3-yl]-2-oxoethyl]hydrazinyl)piperidin-1-yl]-N-[4-(trifluoromethyl)phenyl]acetamide [Gupta 2009b]; 0.000359 mM for N-(3-chloro-4-fluorophenyl)-2-[4-(1-[2-[(4R)-4-cyano-1,3-thiazolidin-3-yl]-2-oxoethyl]hydrazinyl)piperidin-1-yl]acetamide [Gupta 2009b]; 0.000415 mM for 2-[4-(1-[2-[(4R)-4-cyano-1,3-thiazolidin-3-yl]-2-oxoethyl]hydrazinyl)piperidin-1-yl]-N-[2-(thiophen-2-yl)ethyl]acetamide [Gupta 2009b]; 0.000468 mM for 2-[4-(1-[2-[(4R)-4-cyano-1,3-thiazolidin-3-yl]-2-oxoethyl]hydrazinyl)piperidin-1-yl]-N-[3-(propan-2-yloxy)propyl]acetamide [Gupta 2009b]; 0.00049 mM for N-(5-chloropyridin-3-yl)-2-[4-(1-[2-[(4R)-4-cyano-1,3-thiazolidin-3-yl]-2-oxoethyl]-2-ethylhydrazinyl)piperidin-1-yl]acetamide [Gupta 2009b]; 0.000506 mM for 2-[4-(1-[2-[(4R)-4-cyano-1,3-thiazolidin-3-yl]-2-oxoethyl]hydrazinyl)piperidin-1-yl]-N-cyclohexylacetamide [Gupta 2009b]; 0.00051 mM for 2-[4-(1-[2-[(4R)-4-cyano-1,3-thiazolidin-3-yl]-2-oxoethyl]hydrazinyl)piperidin-1-yl]-N-(2-fluorobenzyl)acetamide [Gupta 2009b]; 0.000523 mM for 2-[4-(1-[2-[(4R)-4-cyano-1,3-thiazolidin-3-yl]-2-oxoethyl]hydrazinyl)piperidin-1-yl]-N-(tricyclo[3.3.1.13,7]dec-1-yl)acetamide [Gupta 2009b]; 0.000638 mM for (4R)-3-([1-[1-(2-phenoxyethyl)piperidin-4-yl]hydrazinyl]acetyl)-1,3-thiazolidine-4-carbonitrile [Gupta 2009b]; 0.000667 mM for tert-butyl 2-[2-[(4R)-4-cyano-1,3-thiazolidin-3-yl]-2-oxoethyl]-2-[1-(pyridin-3-ylacetyl)piperidin-4-yl]hydrazinecarboxylate [Gupta 2009b]; 0.000698 mM for (4R)-3-([1-[1-(4-nitrobenzyl)piperidin-4-yl]hydrazinyl]acetyl)-1,3-thiazolidine-4-carbonitrile [Gupta 2009b]; 0.00071 mM for (4R)-3-([1-[1-(4-cyanobenzyl)piperidin-4-yl]hydrazinyl]acetyl)-1,3-thiazolidine-4-carbonitrile [Gupta 2009b]; 0.00079 mM for tert-butyl 2-[2-[(4R)-4-cyano-1,3-thiazolidin-3-yl]-2-oxoethyl]-2-[1-(morpholin-4-ylcarbonyl)piperidin-4-yl]hydrazinecarboxylate [Gupta 2009b]; 0.000817 mM for 2-[4-(1-[2-[(4R)-4-cyano-1,3-thiazolidin-3-yl]-2-oxoethyl]hydrazinyl)piperidin-1-yl]acetamide [Gupta 2009b]; 0.00083 mM for tert-butyl 2-[2-[(4R)-4-cyano-1,3-thiazolidin-3-yl]-2-oxoethyl]-2-[1-(morpholin-4-ylacetyl)piperidin-4-yl]hydrazinecarboxylate [Gupta 2009b]; 0.000866 mM for tert-butyl 2-[2-[(4R)-4-cyano-1,3-thiazolidin-3-yl]-2-oxoethyl]-2-[1-[(4-methylcyclohexyl)carbonyl]piperidin-4-yl]hydrazinecarboxylate [Gupta 2009b]
IC50 in Rattus norvegicus: 0.001022 mM for (4R)-3-[(1-[1-[(2'-cyanobiphenyl-4-yl)methyl]piperidin-4-yl]hydrazinyl)acetyl]-1,3-thiazolidine-4-carbonitrile [Gupta 2009b]; 0.001027 mM for 2-[4-(1-[2-[(4R)-4-cyano-1,3-thiazolidin-3-yl]-2-oxoethyl]hydrazinyl)piperidin-1-yl]-N-(2-methoxyethyl)acetamide [Gupta 2009b]; 0.001228 mM for tert-butyl 2-[2-[(4R)-4-cyano-1,3-thiazolidin-3-yl]-2-oxoethyl]-2-[1-(dimethylcarbamoyl)piperidin-4-yl]hydrazinecarboxylate [Gupta 2009b]; 0.001449 mM for (4R)-3-[(1-[1-[(4-chlorophenyl)sulfonyl]piperidin-4-yl]hydrazinyl)acetyl]-1,3-thiazolidine-4-carbonitrile [Gupta 2009b]; 0.001459 mM for (4R)-3-([1-[1-(methylsulfonyl)piperidin-4-yl]hydrazinyl]acetyl)-1,3-thiazolidine-4-carbonitrile [Gupta 2009b]; 0.001534 mM for tert-butyl 2-(1-acetylpiperidin-4-yl)-2-[2-[(4R)-4-cyano-1,3-thiazolidin-3-yl]-2-oxoethyl]hydrazinecarboxylate [Gupta 2009b]; 0.001631 mM for (4R)-3-[[1-(1-benzylpiperidin-4-yl)hydrazinyl]acetyl]-1,3-thiazolidine-4-carbonitrile [Gupta 2009b]; 0.00176 mM for (4R)-3-[[1-(1-[3-[2-(aminooxy)cyclopropyl]propyl]piperidin-4-yl)hydrazinyl]acetyl]-1,3-thiazolidine-4-carbonitrile [Gupta 2009b]; 0.001793 mM for tert-butyl 2-[2-[(4R)-4-cyano-1,3-thiazolidin-3-yl]-2-oxoethyl]-2-[1-(2,3-dichlorobenzoyl)piperidin-4-yl]hydrazinecarboxylate [Gupta 2009b]; 0.002228 mM for (4R)-3-([1-[1-(4-fluorobenzyl)piperidin-4-yl]hydrazinyl]acetyl)-1,3-thiazolidine-4-carbonitrile [Gupta 2009b]; 0.002701 mM for (4R)-3-[(1-[1-[(4-methylphenyl)sulfonyl]piperidin-4-yl]hydrazinyl)acetyl]-1,3-thiazolidine-4-carbonitrile [Gupta 2009b]; 0.003755 mM for (4R)-3-([2-ethyl-1-[1-(methylsulfonyl)piperidin-4-yl]hydrazinyl]acetyl)-1,3-thiazolidine-4-carbonitrile [Gupta 2009b]; 0.004149 mM for tert-butyl 2-[2-[(4R)-4-cyano-1,3-thiazolidin-3-yl]-2-oxoethyl]-2-[1-(2,2-dimethylpropanoyl)piperidin-4-yl]hydrazinecarboxylate [Gupta 2009b]; 0.004767 mM for (4R)-3-([1-[1-(pyridin-3-ylmethyl)piperidin-4-yl]hydrazinyl]acetyl)-1,3-thiazolidine-4-carbonitrile [Gupta 2009b]; 0.006677 mM for (4R)-3-[(1-[1-[(4-methoxyphenyl)sulfonyl]piperidin-4-yl]hydrazinyl)acetyl]-1,3-thiazolidine-4-carbonitrile [Gupta 2009b]; 0.012 mM for (4R)-3-[[1-(piperidin-4-yl)hydrazinyl]acetyl]-1,3-thiazolidine-4-carbonitrile [Gupta 2009b]; 0.03845 mM for N-(5-chloropyridin-3-yl)-2-[4-(1-[2-[(4R)-4-cyano-1,3-thiazolidin-3-yl]-2-oxoethyl]-2-hydroperoxyhydrazinyl)piperidin-1-yl]acetamide [Gupta 2009b]; 0.0000026 mM for N-[(2S,3S,11bS)-2-amino-9,10-dimethoxy-1,3,4,6,7,11b-hexahydro-2H-pyrido[2,1-a]isoquinolin-3-yl]-3-methylbutanamide [Luft 2010]

Enzyme: EC 3.4.14.5: dipeptidyl-peptidase IV.

References:
[Chen 2007] Chen, P.; Caldwell, C.G.; Mathvink, R.J.; Leiting, B.; Marsilio, F.; Patel, R.A.; Wu, J.K.; He, H.; Lyons, K.A.; Thornberry, N.A.; Weber, A.E. Imidazopiperidine amides as dipeptidyl peptidase IV inhibitors for the treatment of diabetes (2007), Bioorg. Med. Chem. Lett., 17, 5853-5857.
[Edmondson 2008] Edmondson, S.D.; Wei, L.; Xu, J.; Shang, J.; Xu, S.; Pang, J.; Chaudhary, A.; Dean, D.C.; He, H.; Leiting, B.; Lyons, K.A.; Patel, R.A.; Patel, S.B.; Scapin, G.; Wu, J.K.; Beconi, M.G.; Thornberry, N.A.; Weber, A.E. Fluoroolefins as amide bond mimics in dipeptidyl peptidase IV inhibitors (2008), Bioorg. Med. Chem. Lett., 18, 2409-2413.
[Feng 2007] Feng, J.; Zhang, Z.; Wallace, M.B.; Stafford, J.A.; Kaldor, S.W.; Kassel, D.B.; Navre, M.; Shi, L.; Skene, R.J.; Asakawa, T.; Takeuchi, K.; Xu, R.; Webb, D.R.; Gwaltney, S.L. Discovery of alogliptin: a potent, selective, bioavailable, and efficacious inhibitor of dipeptidyl peptidase IV (2007), J. Med. Chem., 50, 2297-2300.
[Kim 2008a] Kim, D.; Kowalchick, J.E.; Brockunier, L.L.; Parmee, E.R.; Eiermann, G.J.; Fisher, M.H.; He, H.; Leiting, B.; Lyons, K.; Scapin, G.; Patel, S.B.; Petrov, A.; Pryor, K.D.; Roy, R.S.; Wu, J.K.; Zhang, X.; Wyvratt, M.J.; Zhang, B.B.; Zhu, L.; Thornberry, N.A.; Weber, A.E. Discovery of potent and selective dipeptidyl peptidase IV inhibitors derived from beta-aminoamides bearing subsituted triazolopiperazines (2008), J. Med. Chem., 51, 589-602.
[Matsuyama-Yokono 2008] Matsuyama-Yokono, A.; Tahara, A.; Nakano, R.; Someya, Y.; Nagase, I.; Hayakawa, M.; Shibasaki, M. ASP8497 is a novel selective and competitive dipeptidyl peptidase-IV inhibitor with antihyperglycemic activity (2008), Biochem. Pharmacol., 76, 98-107.
[Tsai 2009a] Tsai, T.Y.; Hsu, T.; Chen, C.T.; Cheng, J.H.; Chiou, M.C.; Huang, C.H.; Tseng, Y.J.; Yeh, T.K.; Huang, C.Y.; Yeh, K.C.; Huang, Y.W.; Wu, S.H.; Wang, M.H.; Chen, X.; Chao, Y.S.; Jiaang, W.T. Rational design and synthesis of potent and long-lasting glutamic acid-based dipeptidyl peptidase IV inhibitors (2009), Bioorg. Med. Chem. Lett., 19, 1908-1912.
[Tsai 2009b] Tsai, T.Y.; Hsu, T.; Chen, C.T.; Cheng, J.H.; Yeh, T.K.; Chen, X.; Huang, C.Y.; Chang, C.N.; Yeh, K.C.; Hsieh, S.H.; Chien, C.H.; Chang, Y.W.; Huang, C.H.; Huang, Y.W.; Huang, C.L.; Wu, S.H.; Wang, M.H.; Lu, C.T.; Chao, Y.S.; Jiaang, W.T. Novel trans-2-aryl-cyclopropylamine analogues as potent and selective dipeptidyl peptidase IV inhibitors (2009), Bioorg. Med. Chem., 17, 2388-2399.
[Nordhoff 2009a] Nordhoff, S.; Cerezo-Galvez, S.; Deppe, H.; Hill, O.; Lopez-Canet, M.; Rummey, C.; Thiemann, M.; Matassa, V.G.; Edwards, P.J.; Feurer, A. Discovery of beta-homophenylalanine based pyrrolidin-2-ylmethyl amides and sulfonamides as highly potent and selective inhibitors of dipeptidyl peptidase IV (2009), Bioorg. Med. Chem. Lett., 19, 4201-4203.
[Gupta 2009b] Gupta, R.C.; Chhipa, L.; Mandhare, A.B.; Zambad, S.P.; Chauthaiwale, V.; Nadkarni, S.S.; Dutt, C. Novel N-substituted 4-hydrazino piperidine derivative as a dipeptidyl peptidase IV inhibitor (2009), Bioorg. Med. Chem. Lett., 19, 5021-5025.
[Luft 2010] Luft, V.C.; Schmidt, M.I.; Pankow, J.S.; Hoogeveen, R.C.; Couper, D.; Heiss, G.; Duncan, B.B.; Duncan, B.B. Dipeptidyl peptidase IV and incident diabetes: the Atherosclerosis Risk in Communities (ARIC) study (2010), Diabetes Care, 33, 1109-1111.